# alpha-L-rhamnosyl-(1->4)-D-glucuronate lyase
EC 4.2.2.28
Class: Lyases > Carbon-oxygen lyases > Acting on polysaccharides
Systematic name: alpha-L-rhamnosyl-(1->4)-D-glucuronate lyase
Also called: L-rhamnose-alpha-1,4-D-glucuronate lyase; FoRham (gene name)

[Reaction]
* alpha-L-rhamnosyl-(1->4)-D-glucuronate = L-rhamnopyranose + 4-deoxy-L-threo-hex-4-enopyranuronate

[Reactions in KEGG]
* alpha-L-Rhamnosyl-(1->4)-D-glucuronate <=> L-Rhamnose + 4-Deoxy-L-threo-hex-4-enopyranuronate (R13297)

[Substrates]
* alpha-L-rhamnosyl-(1->4)-D-glucuronate

[Products]
* L-rhamnopyranose; 4-deoxy-L-threo-hex-4-enopyranuronate

[Comment]
* The enzyme, characterized from the phytopathogenic fungus Fusarium oxysporum, removes the rhamnosyl residue from alpha-L-rhamnosyl-(1->4)-D-glucuronate or (with lower activity) from oligosaccharides that contain this motif at the non-reducing end, leaving an unsaturated glucuronate residue. Among its natural substrates is the type II arabinogalactan component of gum arabic.

[Orthologs]
* alpha-L-rhamnosyl-(1->4)-beta-D-glucuronate lyase (FORHAM, K26349)

[History]
* EC 4.2.2.28 created 2022, modified 2024

[References]
* Kondo T et al. Structural and functional analysis of gum arabic l-rhamnose-alpha-1,4-d-glucuronate lyase establishes a novel polysaccharide lyase family. J Biol Chem 297:101001 (2021) PMID:34303708
